Ligand: propantheline
Type: synthetic organic, approved drug

Targets:
1. M1 receptor [CHRM1] (antagonist; pKi 9.7; human; PMID 12049493)
2. M2 receptor [CHRM2] (antagonist; pKi 9.5; human; PMID 12049493)
3. M3 receptor [CHRM3] (antagonist; pKi 10.0; human; PMID 12049493)
4. M4 receptor [CHRM4] (antagonist; pKi 10.2; human; PMID 12049493)